Relations of Homo sapiens MUC2 in Comparative Toxicogenomics Database, through Pathway Commons
Pathway Commons computed the links between genes from records about chemicals. Many just mean that two genes share a chemical or a treatment in the cited papers.

MUC2 has its expression controlled by ERN1 [PMID 31170431]; ERN2 [PMID 31170431].
MUC2 has its state changed by CYP1A2 [PMID 20707407, 30904571, 36442682]; CYP1B1 [PMID 30904571, 36442682].
MUC2 is affected by 1,8-cineole [PMID 26207629]; 2,3,7,8-tetrachlorodibenzodioxine [PMID 22574217]; 2-palmitoylglycerol [PMID 37199045]; Aflatoxin B2 alpha [PMID 30157460]; Arsenic [PMID 36861143]; Bisphenol B [PMID 32387340]; NAD [PMID 29935245]; T-2 toxin [PMID 31170431]; aflatoxin B1 [PMID 30157460]; aflatoxin M1 [PMID 30904571]; all-trans-4-hydroxyretinoic acid [PMID 10953040]; all-trans-retinoic acid [PMID 10953040]; amphotericin B [PMID 28534445]; benzo[a]pyrene [PMID 27901495, 30157460]; benzo[e]pyrene [PMID 30157460]; bisphenol A [PMID 25181051, 30841469, 31394344, 32156529, 35278557]; carmustine [PMID 15980968]; copper(II) oxide [PMID 33839236]; copper(II) sulfate [PMID 33839236]; cyclosporin A [PMID 25562108]; ethyl methanesulfonate [PMID 23649840]; ethylparaben [PMID 37690743]; formaldehyde [PMID 28937961]; hydrolysable tannin [PMID 29935245]; lipopolysaccharide [PMID 26207629].
MUC2 is affected by methapyrilene [PMID 30157460]; methotrexate [PMID 24449571]; methyl methanesulfonate [PMID 23649840]; ochratoxin A [PMID 30904571]; ozone [PMID 23665308]; quercetin [PMID 15309432]; sodium arsenite [PMID 29301061]; troglitazone [PMID 14634802]; valproic acid [PMID 29154799]; zearalenone [PMID 30904571].